A KEGG ortholog group

This ortholog is putative phosphoribosyl transferase.
KEGG ortholog K07100

## Genes in model organisms
Mycobacterium tuberculosis H37Rv: Rv0571c, Rv2143
